Cxcl1 (MGI:MGI:108068)
Organism: Mus musculus
Type: Gene Ontology causal activity model

Other statements:
- Cxcl1 (located in extracellular region (part of peritoneal fluid)) [PMID 12055258]
- Cxcl1 (located in extracellular region) [PMID 23460747]